# Peroxisomal bifunctional enzyme (gene EHHADH, UniProt Q08426, HMDBP00380, locus 3q26.3-q28); also called 3-hydroxyacyl-CoA dehydrogenase, Enoyl-CoA hydratase/3,2-trans-enoyl-CoA isomerase, PBE, PBFE

Organism: Homo sapiens
EC: 4.2.1.17, 5.3.3.8, 1.1.1.35
Location: Peroxisome
General function: Involved in oxidoreductase activity
Domains: ECH (PF00378), 3HCDH (PF00725), 3HCDH_N (PF02737)

## Reactions
(3S)-3-hydroxyacyl-CoA = trans-2(or 3)-enoyl-CoA+Water (experimental data)
(3Z)-dodec-3-enoyl-CoA = (2E)-Dodecenoyl-CoA (experimental data)
(S)-3-hydroxyacyl-CoA+NAD = 3-oxoacyl-CoA+NADH (experimental data)
reaction R01975 (experimental data)
reaction R03026 (experimental data)
reaction R03045 (experimental data)
reaction R04137 (experimental data)
reaction R04170 (experimental data)
reaction R04203 (experimental data)
reaction R04204 (experimental data)
Methacrylyl-CoA + Water = (S)-3-Hydroxyisobutyryl-CoA (experimental data; R04224)
reaction R04737 (experimental data)
reaction R04738 (experimental data)
reaction R04739 (experimental data)
reaction R04740 (experimental data)
reaction R04741 (experimental data)
reaction R04743 (experimental data)
reaction R04744 (experimental data)
reaction R04745 (experimental data)
reaction R04746 (experimental data)
reaction R04748 (experimental data)
reaction R04749 (experimental data)
cis,cis-3,6-Dodecadienoyl-CoA = trans,cis-Lauro-2,6-dienoyl-CoA (experimental data; R04756)
reaction R05066 (experimental data)
Crotonoyl-CoA + Water = 3-Hydroxybutyryl-CoA (experimental data; R05595)
reaction R06941 (experimental data)
5-Carboxy-2-pentenoyl-CoA + Water = (3S)-3-Hydroxyadipyl-CoA (experimental data; R06942)

## Associated metabolites
NAD; NADH; 3-Oxohexadecanoyl-CoA; 3-Oxooctanoyl-CoA; Acetoacetyl-CoA; Tridecanoyl-CoA; Heptanoyl-CoA; Crotonoyl-CoA; 3-Hydroxybutyryl-CoA; 3-Oxohexanoyl-CoA; (S)-Hydroxyhexanoyl-CoA; (S)-Hydroxyoctanoyl-CoA; 3-Oxodecanoyl-CoA; 3-Oxododecanoyl-CoA; (S)-3-Hydroxydodecanoyl-CoA; 3-Oxotetradecanoyl-CoA; (S)-3-Hydroxytetradecanoyl-CoA; (S)-3-Hydroxyhexadecanoyl-CoA; 3-Hydroxypropionyl-CoA; Acrylyl-CoA; 3-Methylcrotonyl-CoA; Methacrylyl-CoA; (S)-3-Hydroxyisobutyryl-CoA; (S)-3-Hydroxyisobutyric acid; 2-Methyl-3-hydroxybutyryl-CoA; 2-Methyl-3-oxopropanoic acid; Tiglyl-CoA; Water; (S)-Methylmalonic acid semialdehyde; (2E)-Dodecenoyl-CoA; (S)-Hydroxydecanoyl-CoA; trans-2-Hexenoyl-CoA; (2E)-Hexadecenoyl-CoA; (2E)-Tetradecenoyl-CoA; (2E)-Decenoyl-CoA; (2E)-Octenoyl-CoA; cis,cis-3,6-Dodecadienoyl-CoA; 3Z-dodecenoyl-CoA; 3-Hydroxy-2,6-dimethyl-5-methylene-heptanoyl-CoA; trans-2-Methyl-5-isopropylhexa-2,5-dienoyl-CoA; cis-2-Methyl-5-isopropylhexa-2,5-dienoyl-CoA; 3-Hydroxyisovaleryl-CoA; Hydrogen Ion; 2-Methylacetoacetyl-CoA; trans,cis-Lauro-2,6-dienoyl-CoA; (3S)-3-Hydroxyadipyl-CoA; 3-Oxoadipyl-CoA; 5-Carboxy-2-pentenoyl-CoA

## Pathways
beta-Alanine metabolism (map00410); Butanoate metabolism (map00650); fatty acid beta-oxidation; fatty acid metabolism; Lysine degradation (map00310); Peroxisome (map04146); PPAR signaling pathway (map03320); Propanoate metabolism (map00640); Tryptophan metabolism (map00380); Valine, leucine and isoleucine degradation (map00280); Valproic Acid Metabolism Pathway (SMP00635)

## Gene Ontology
Biological process: fatty acid beta-oxidation; internal protein amino acid acetylation
Cellular component: mitochondrion; nucleus; peroxisome
Function: catalytic activity; cofactor binding; binding; oxidoreductase activity; coenzyme binding
Molecular function: enoyl-CoA hydratase activity; 3-hydroxyacyl-CoA dehydrogenase activity; nucleotide binding; coenzyme binding; dodecenoyl-CoA delta-isomerase activity
Process: metabolic process; monocarboxylic acid metabolic process; cellular metabolic process; organic acid metabolic process; oxoacid metabolic process; carboxylic acid metabolic process; fatty acid metabolic process

## References
PMID 14702039, PMID 15489334, PMID 19608861, PMID 17287340, PMID 8188243, PMID 1651711, PMID 3469675, PMID 20167786